Organisms with evidence: Apium graveolens, Cassia coluteoides
Source: MetaCyc

Steps:
1. NAD+ + D-mannitol <=> aldehydo-D-mannose + H+ + NADH (EC 1.1.1.255)
   enzyme: mannitol dehydrogenase [Apium graveolens], encoded by MTD (Q38707); inhibited by threose (competitive), D-mannose (competitive); located in cytosol
2. aldehydo-D-mannose <=> D-mannopyranose (spontaneous)
3. D-mannopyranose + ATP => D-mannopyranose 6-phosphate + ADP + H+ (EC 2.7.1.7)
   enzyme: ATP:D-mannose 6-phosphotransferase [Nicotiana tabacum], encoded by Hxk2 (Q6Q8A5); located in chloroplast stroma
   enzyme: mannokinase [Escherichia coli], encoded by mak (b0394); cofactors: Mg2+; inhibited by D-mannosamine (competitive); located in cytosol
   enzyme: hexokinase, gene not recorded (protein mannokinase)
   enzyme: ATP:D-mannose 6-phosphotransferase, gene not recorded (protein hexokinase); inhibited by β-D-glucose 6-phosphate (noncompetitive), ADP (competitive)
4. D-mannopyranose 6-phosphate <=> β-D-fructofuranose 6-phosphate (EC 5.3.1.8)
   enzyme: phosphomannose isomerase, gene not recorded
   enzyme: phosphomannose isomerase [Pseudomonas aeruginosa], encoded by algA (PA3551); activated by Co2+, Ni2+, Mg2+, Mn2+; inhibited by L-dithiothreitol
   enzyme: mannose-6-phosphate isomerase [Escherichia coli], encoded by manA (b1613); cofactors: Zn2+; inhibited by 5-phospho-D-arabinonohydroxamate (competitive); located in cytosol
   enzyme: phosphomannose isomerase [Pyrococcus horikoshii], encoded by PH0925 (O58649)
   enzyme: mannose-6-phosphate isomerase [Sulfolobus tokodaii], encoded by ST0242 (STK_02420)
   enzyme: phosphomannose isomerase, gene not recorded; inhibited by 2-deoxy-6-phospho-D-gluconate (competitive), D-erythrose 4-phosphate (competitive), D-mannitol 1-phosphate (competitive), D-mannonate 6-phosphate (competitive)

Genes (7): MTD, Hxk2, mak, algA, manA, PH0925, ST0242

The pathway described above is: mannitol degradation II

Identifier: PWY-3861
Pathway class: mannitol degradation; Sugar Degradation
Linked pathways: β-D-fructofuranose 6-phosphate -> glycolysis II (from fructose 6-phosphate)
Expected taxonomic range: Tracheophyta
Expected taxonomic range: Tracheophyta
References: PMID 1416989, 11725947

Summary:
Of the ten existing hexitols (allitol, D-altritol, L-altritol, D-sorbitol, L-sorbitol, D-mannitol, L-mannitol, D-Iditol, L-iditol and galactitol) only three occur naturally - D-mannitol, D-sorbitol (also known as D-glucitol), and galactitol (owing to symmetry, D- and L-galactitol are identical). D-mannitol is the most abundant polyol in nature, and is found in bacteria, fungi, algae, lichens and vascular plants.

Many higher plants are known to contain mannitol. In several plant species (including Apium graveolens (celery), Ligustrum vulgare L. (privet), Fraxinus Americana L. (white ash), and Syringa vulgaris L. (lilac)mannitol is a major photoassimilate that is translocated through the phloem and stored in various sink tissues. Mannitol is thought to serve as a C storage compound or for storage of reducing power due to its capacity to be oxidized to its respective aldose or ketose sugar in a process that generates NADH [PMID 1416989], thus giving a higher net ATP yield than the catabolism of an equal amount of sucrose [Pharr95].

In vascular plants, mannitol is oxidized directly to mannose by the catalytic activity of NAD-dependent mannitol dehydrogenase (MTD; to date, the best characterized enzyme of the pathway [PMID 11725947]), a 1-oxidoreductase. This enzyme differs from microbial mannitol dehydrogenases which are 2-oxidoreductases converting mannitol or mannitol-1-phosphate to fructose or fructose-6-phosphate, respectively. MTD catalyzes the first committed step of translocated mannitol to the central metabolism.
